eglumegad
Type: synthetic organic

Targets:
- mGlu2 receptor [GRM2] (agonist, full agonist; pKi 6.9; human; PMID 10530814, 10090786)
- mGlu2 receptor [Grm2] (agonist, full agonist; pKi 7.8-7.9; rat; PMID 9504391, 10884552)
- mGlu3 receptor [Grm3] (agonist, full agonist; pKi 7.3; rat; PMID 10884552)
- mGlu3 receptor [GRM3] (agonist, full agonist; pKi 8.9; human; PMID 10530814, 10090786)
- mGlu6 receptor [GRM6] (agonist, full agonist; pIC50 5.5; human; PMID 10090786)
- mGlu8 receptor [GRM8] (agonist, full agonist; pEC50 5.1; human; PMID 10216218)